Organism: Homo sapiens

Regulation collected from pathway and interaction resources:
Transcription factors without a cited paper, each regulates transcription of [this gene product]: TP53 [PAZAR, RegNetwork, TRED, DoRothEA confidence A]
Small molecules without a cited paper, each acts on [this gene product]: 60750 [CancerDrugsDB]

Intercellular roles and location: intracellular, transmembrane

Target: TENT4A
Identifier: Q5XG87
Protein name: Terminal nucleotidyltransferase 4A